# AGAL3, melibiase family protein (Arabidopsis thaliana)

Lipid-related gene in the LIPID MAPS Proteome Database (LMP010612). Gene ID 824798. UniProt Q8VXZ7, F4IZE4.

GO function: hydrolase activity, hydrolyzing O-glycosyl compounds (IEA)
GO process: carbohydrate metabolic process (IEA)
Domains: Aldolase-type TIM barrel; Glycoside hydrolase superfamily; Glycoside hydrolase, family 27; Glycosyl hydrolase, family 13, all-beta